Glycolysis/Gluconeogenesis in Mus musculus
Subsystem of iMM1415, a genome-scale metabolic model of Mus musculus. It holds 29 reactions and 65 genes.

1. Enolase (ENO), EC 4.2.1.11
   D-Glycerate 2-phosphate ⇌ H2O + Phosphoenolpyruvate  (cytosol)
   Genes: Eno1 or 26237 or Eno3 or Eno3 or Eno2

2. Pyruvate kinase (PYK), EC 2.7.1.40
   ADP C10H12N5O10P2 + H+ + Phosphoenolpyruvate → ATP C10H12N5O13P3 + Pyruvate  (cytosol)
   Genes: Pkm or Pklr or Pkm or Pklr or Tmem54 or Pkm

3. Ethanol monooxygenase (ETOHMO)
   Ethanol + H+ + NADPH + O2 → Acetaldehyde + 2 H2O + NADP+  (cytosol)
   Genes: Cyp2e1

4. Aldehyde dehydrogenase (acetaldehyde, NAD) (ALDD2x), EC 1.2.1.3, 1.2.1.5
   Acetaldehyde + H2O + NAD+ → Acetate + 2 H+ + NADH  (cytosol)
   Genes: Aldh3a1 or Aldh7a1 or Aldh1a2 or Aldh3a2 or 222 or Aldh1a2 or Aldh3b1 or Aldh1a1 or Aldh1a2 or Aldh9a1 or Aldh1a3

5. Acetyl-CoA synthetase (ACS), EC 6.2.1.1
   Acetate + ATP C10H12N5O13P3 + CoA → Acetyl-CoA + AMP C10H12N5O7P + Diphosphate  (cytosol)
   Genes: Aacs or Acss2 or Acss2

6. Aldehyde dehydrogenase (acetaldehyde, NADP) (ALDD2y), EC 1.2.1.4, 1.2.1.-, 1.2.1.5
   Acetaldehyde + H2O + NADP+ → Acetate + 2 H+ + NADPH  (cytosol)
   Genes: Aldh9a1 or Aldh3b1 or Aldh3a1 or Aldh1a2 or Aldh1a2 or 222 or Aldh1a2 or Aldh3a2

7. Catalase A, peroxisomal (ethanol) (CAT2p), EC 1.11.1.6
   Ethanol + Hydrogen peroxide → Acetaldehyde + 2 H2O  (peroxisome/glyoxysome)
   Genes: Cat

8. Glycerol-3-phosphate dehydrogenase (FAD), mitochondrial (G3PD2m), EC 1.1.99.5
   FAD [mitochondria] + Glycerol 3-phosphate [cytosol] → Dihydroxyacetone phosphate [cytosol] + FADH2 [mitochondria]
   Genes: Gpd2

9. Fructose-bisphosphate aldolase (FBA), EC 4.1.2.13
   D-Fructose 1,6-bisphosphate ⇌ Dihydroxyacetone phosphate + Glyceraldehyde 3-phosphate  (cytosol)
   Genes: Aldoa or Aldoa or Aldoa or Aldoc or Aldob

10. Triose-phosphate isomerase (TPI), EC 5.3.1.1
   Dihydroxyacetone phosphate ⇌ Glyceraldehyde 3-phosphate  (cytosol)
   Genes: Tpi1 or 286016

11. Glyceraldehyde-3-phosphate dehydrogenase (GAPD), EC 1.2.1.12, 1.2.1.59
   Glyceraldehyde 3-phosphate + NAD+ + Phosphate ⇌ 3-Phospho-D-glyceroyl phosphate + H+ + NADH  (cytosol)
   Genes: Gm13882 or Gapdhs

12. Acylphosphatase (ACYP), EC 3.6.1.7
   3-Phospho-D-glyceroyl phosphate + H2O → 3-Phospho-D-glycerate + H+ + Phosphate  (cytosol)
   Genes: Rwdd2a or Acyp2 or Acyp1 or Acyp1

13. Phosphoglycerate kinase (PGK), EC 2.7.2.3
   3-Phospho-D-glycerate + ATP C10H12N5O13P3 ⇌ 3-Phospho-D-glyceroyl phosphate + ADP C10H12N5O10P2  (cytosol)
   Genes: Pgk1 or 348477 or Pgk2

14. Diphosphoglyceromutase (DPGM), EC 5.4.2.4
   3-Phospho-D-glyceroyl phosphate ⇌ 2 3 Disphospho D glycerate C3H3O10P2 + H+  (cytosol)
   Genes: Bpgm or Pgam1 or Pgam2 or Pgam2 or Bpgm

15. Diphosphoglycerate phosphatase (DPGase)
   2 3 Disphospho D glycerate C3H3O10P2 + H2O → 3-Phospho-D-glycerate + Phosphate  (cytosol)
   Genes: Bpgm or Pgam1 or Pgam2 or Pgam2 or Bpgm

16. Phosphoglycerate mutase (PGM), EC 5.4.2.1, 5.4.2.11, 5.4.2.12
   D-Glycerate 2-phosphate ⇌ 3-Phospho-D-glycerate  (cytosol)
   Genes: Bpgm or Pgam1 or Pgam2 or Pgam2 or Bpgm

17. Hexokinase (D-glucose:ATP) (HEX1), EC 2.7.1.1, 2.7.1.2
   ATP C10H12N5O13P3 + D-Glucose → ADP C10H12N5O10P2 + D-Glucose 6-phosphate + H+  (cytosol)
   Genes: Hk1 or Hkdc1 or Gck or Hk1 or Hk2 or Gck or Hk1 or Gck or Hk1 or Hk3 or Hk1

18. Glucose-6-phosphate isomerase (PGI), EC 5.3.1.9
   D-Glucose 6-phosphate ⇌ D-Fructose 6-phosphate  (cytosol)
   Genes: Gpi1

19. Phosphofructokinase (PFK), EC 2.7.1.11
   ATP C10H12N5O13P3 + D-Fructose 6-phosphate → ADP C10H12N5O10P2 + D-Fructose 1,6-bisphosphate + H+  (cytosol)
   Genes: Pfkp or Pfkl or (Pfkp and Pfkl) or (Pfkp and Pfkm) or Pfkm or (Pfkp and Pfkl) or Pfkl or (Pfkl and Pfkm) or (Pfkm and Pfkl)

20. Fructose-bisphosphatase (FBP), EC 3.1.3.11
   D-Fructose 1,6-bisphosphate + H2O → D-Fructose 6-phosphate + Phosphate  (cytosol)
   Genes: Fbp1 or Fbp2

21. Phosphoglucomutase (PGMT), EC 5.4.2.2, 5.4.2.8, 5.4.2.5
   D-Glucose 1-phosphate ⇌ D-Glucose 6-phosphate  (cytosol)
   Genes: Pgm1 or Pgm2

22. Alcohol dehydrogenase (ethanol, NADP) (ALCD2y), EC 1.1.1.71, 1.1.1.21, 1.1.1.2, 1.1.1.1, 1.1.1.184
   Ethanol + NADP+ → Acetaldehyde + H+ + NADPH  (cytosol)
   Genes: Akr1a1 or Akr1a1

23. Aldehyde dehydrogenase  acetylaldehyde  NAD   mitochondrial (ALDD2xm), EC 1.2.1.3, 1.2.1.5
   Acetaldehyde + H2O + NAD+ → Acetate + 2 H+ + NADH  (mitochondria)
   Genes: Aldh1b1 or Aldh2

24. Acetyl CoA synthetase (ACSm), EC 6.2.1.1
   Acetate + ATP C10H12N5O13P3 + CoA → Acetyl-CoA + AMP C10H12N5O7P + Diphosphate  (mitochondria)
   Genes: Acss1

25. Pyruvate dehydrogenase (PDHm), EC 1.8.1.4, 1.2.1.51, 1.2.4.1, 2.3.1.12
   CoA + NAD+ + Pyruvate → Acetyl-CoA + CO2 + NADH  (mitochondria)
   Genes: ((Dld and Pdhx) and (Pdha2 and Pdhb) and Dlat) or ((Dld and Pdhx) and (Pdha1 and Pdhb) and Dlat)

26. Phosphoenolpyruvate carboxykinase (GTP) (PEPCK_re), EC 4.1.1.32
   GTP C10H12N5O14P3 + Oxaloacetate → CO2 + GDP C10H12N5O11P2 + Phosphoenolpyruvate  (cytosol)
   Genes: Pck1

27. Phosphoenolpyruvate carboxykinase (GTP) (PEPCKm), EC 4.1.1.32
   GTP C10H12N5O14P3 + Oxaloacetate → CO2 + GDP C10H12N5O11P2 + Phosphoenolpyruvate  (mitochondria)
   Genes: Pck2

28. Carbamoyl phosphate phosphotransferase, endoplasmic reticulum (CBPPer)
   Carbamoyl phosphate + D-Glucose + H+ → CO2 + D-Glucose 6-phosphate + Ammonium  (endoplasmic reticulum)
   Genes: G6pc1 or G6pc2 or G6pc3

29. Glucose-6-phosphate phosphatase, edoplasmic reticular (G6PPer), EC 3.1.3.9, 3.1.3.58
   D-Glucose 6-phosphate + H2O → D-Glucose + Phosphate  (endoplasmic reticulum)
   Genes: G6pc2 or G6pc1 or G6pc3